Protein: NKAP (NFKB activating protein)
Species: Homo sapiens
Database: PhosphoSitePlus regulatory sites
Protein type: Unknown function
UniProt: Q8N5F7

Modified sites with a known effect (3):
- S9 phosphorylation: APVSGSRsPDREASG | function: intracellular localization | process: transcription, induced; signaling pathway regulation | note: enhances NF-KB nuclear localization, regulates PTEN/NKAP/NF-KB/PDHK1 signaling | PMID 31461649
- S149 phosphorylation: APEVWGLsPKNPEPD | domain NKAP | function: intracellular localization | process: transcription, induced; signaling pathway regulation | note: enhances NF-KB nuclear localization, regulates PTEN/NKAP/NF-KB/PDHK1 signaling | PMID 31461649
- Y352 phosphorylation: ASFECSGyVMSGSRH | domain Nkap_C | function: molecular association, regulation | process: apoptosis, inhibited | protein binding: HDAC3 (induced) | note: regulates hematopoietic stem cell maintenance and survival | PMID 30804042
